Weinstein_2000_AE1 (CellML model, repository ModelEngineering/ExplorerSB)

Publication: PMID 10894785

This is the CellML description of the Weinstein 2000 quantitative model of AE1 (Cl/HCO3 exchanger)
renal ion transport kidney medullary collecting duct

Component AE1
  values: K_HCO3_ext = 198 mM, K_HCO3_int = 198 mM, K_Cl_ext = 50 mM, K_Cl_int = 50 mM, P_HCO3_ext = 1247 per s, P_HCO3_int = 135 per s, P_Cl_ext = 562 per s, P_Cl_int = 61 per s, x_Tmax = 1 mM, K_I = 172 mM
  x_T = x_Tmax / (1 + HCO3_int / K_I)
  beta_ext = HCO3_ext / K_HCO3_ext
  beta_int = HCO3_int / K_HCO3_int
  gamma_ext = Cl_ext / K_Cl_ext
  gamma_int = Cl_int / K_Cl_int
  sigma = (1 + beta_ext + gamma_ext) * (P_HCO3_int * beta_int + P_Cl_int * gamma_int) + (1 + beta_int + gamma_int) * (P_HCO3_ext * beta_ext + P_Cl_ext * gamma_ext)
  J_AE1_HCO3 = x_T / sigma * (P_HCO3_int * beta_int * P_Cl_ext * gamma_ext - P_HCO3_ext * beta_ext * P_Cl_int * gamma_int)
  J_AE1_Cl = -J_AE1_HCO3
  x_ext = x_T * (P_HCO3_int * beta_int + P_Cl_int * gamma_int) / sigma
  x_int = x_T * (P_HCO3_ext * beta_ext + P_Cl_ext * gamma_ext) / sigma
  J_HCO3_influx = x_T / sigma * P_HCO3_ext * beta_ext * (P_HCO3_int * beta_int + P_Cl_int * gamma_int)
  J_Cl_influx = x_T / sigma * P_Cl_ext * gamma_ext * (P_HCO3_int * beta_int + P_Cl_int * gamma_int)
  Jo_bm = (1 / x_T * (1 / P_HCO3_ext + 1 / P_HCO3_int + K_HCO3_int / (P_HCO3_int * HCO3_int)))^(-1)
  Ji_bm = (1 / x_T * (1 / P_HCO3_ext + 1 / P_HCO3_int + K_HCO3_ext / (P_HCO3_ext * HCO3_ext)))^(-1)
  Js_bm = (1 / x_T * (1 / P_HCO3_ext + 1 / P_HCO3_int))^(-1)
  Jo_cm = (1 / x_T * (1 / P_Cl_ext + 1 / P_Cl_int + K_Cl_int / (P_Cl_int * Cl_int)))^(-1)
  Ji_cm = (1 / x_T * (1 / P_Cl_ext + 1 / P_Cl_int + K_Cl_ext / (P_Cl_ext * Cl_ext)))^(-1)
  Js_cm = (1 / x_T * (1 / P_Cl_ext + 1 / P_Cl_int))^(-1)